Reaction: Ceramide (MNXM1105911) + H2O (WATER) = sphing-4-enine (MNXM1364421) + Carboxylic acid (MNXM739620)
Not balanced or not checked.
Compounds:
- Ceramide (MNXM1105911; seedM:cpd00167), C19H36NO3*, charge 0, SMILES [*]C(=O)N[C@@H](CO)[C@H](O)/C=C/CCCCCCCCCCCCC
- H2O (WATER; mnx:WATER), H2O, charge 0, SMILES [H]O[H]
- sphing-4-enine (MNXM1364421; chebi:57756), C18H38NO2, charge 1, SMILES CCCCCCCCCCCCC/C=C/[C@@H](O)[C@@H]([NH3+])CO
- Carboxylic acid (MNXM739620; seedM:cpd00049), CHO2*, charge 0, SMILES [*]C(=O)O[H]

The same reaction in each source database:
- ModelSEED: H2O + Ceramide = Carboxylic acid + Sphingoid

Names: N-Acylsphingosine amidohydrolase; R01493; ceramidase
EC numbers: 3.5.1.23 (ceramidase)
Source identifiers: ModelSEED rxn01085
MetaNetX MNXR147348
